Cuproptosis
Mechanisms of copper metabolism and cuproptosis: implications for liver diseases. Haoran Chen, et al. Front Immunol. 2025;16(NA). PMC12343240, F3

Mechanism of cuproptosis. Cuproptosis is triggered by excessive intracellular copper accumulation, which occurs either via SLC31A1-mediated uptake or through copper ionophores. Elevated copper levels promote ROS generation via the Fenton reaction, leading to DNA damage. Copper ionophores (e.g., elesclomol) facilitate copper transport into cells, where it binds to lipoylated enzymes in the mitochondrial TCA cycle, such as DLAT. This interaction causes protein aggregation and disrupts iron-sulfur cluster stability. The FDX1/LIAS pathway, which regulates protein lipoylation, further contributes to mitochondrial dysfunction. Collectively, these disruptions induce proteotoxic stress, culminating in cell death. Inhibitors targeting ferroptosis (Fer-1), necroptosis (Nec-1), or oxidative stress (NAC) do not prevent this form of cell death

Text mining of the figure suggests these Homo sapiens genes: SLC31A1, DLAT, FDX1, FES, LIAS
Text mining of the figure suggests these Mus musculus genes: Slc31a1, Dlat, Fdx1, Fes, Lias
